4-Hexylphenol
KEGG compound C14465
Also called: 4-n-Hexylphenol

Properties:
  Formula: C12H18O
  Exact mass: 178.1358
  Mol weight: 178.27

Classification:
  Lipids > PK  Polyketides > PK15 Phenolic lipids > PK1501 Alkyl phenols and derivatives

Cross-references:
  CAS: 2446-69-7
  PubChem: 17395465
  ChEBI: 34439
  J-GLOBAL: J141.390B
